B cell activation

Organism: multiple species (generic pathway)
Source: PANTHER Pathway P00010

B cell activation entails the process by which a pre-B cell matures into a plasma cell. The signaling pathways that regulate this conversion are complex, but center around a complex of proteins referred to as the B cell receptor, or BCR. Ligation of the BCR by a cognate antigen initiates a number of downstream signaling events that lead, eventually, to an expansion in the number of B cells of the appropriate antigen specificity, and to their development of the ability to secrete antibody.
Medline=11913948
Medline=12040177
Medline=12119152
PMID: 11913948
PMID: 12040177
PMID: 12119152

Outcomes:
- B cell activation; Differentiation into plasma cell: positive regulators: BCR-responsive mRNA

Steps (the source gives no order; links and order are inferred where one step's product is used by another):

1. State transition
Reaction: 2 CD45 -> CD45 {active}
Takes place in: cytosol
Where:
  CD45 (as a complex) = complex of CD45
  CD45: family of Homo sapiens PTPRC; Gallus gallus PTPRC; Pan troglodytes PTPRC; Rattus norvegicus Ptprc
Leads to: step 2

2. State transition
Reaction: Lyn -> Lyn + Pi
Takes place in: cytosol
Catalysed by: CD45 {active}
Where:
  Lyn: family of Homo sapiens LYN; Bos taurus LYN; Mus musculus Lyn; Ornithorhynchus anatinus LYN; Pan troglodytes LYN; Rattus norvegicus Lyn
Leads to: step 3

3. State transition
Reaction: Lyn + ATP -> ADP + Lyn {active}
Takes place in: cytosol
Catalysed by: Lyn {active}
Leads to: step 43, step 5, step 6, step 16, step 4, step 40

4. State transition
Reaction: Complex (mIgM/Ig-alpha/ Ig-beta) {form 2} + ATP -> Complex (mIgM/Ig-alpha/ Ig-beta) {form 1} + ADP
Takes place in: cytosol
Catalysed by: Lyn {active}
Where:
  Complex (mIgM/Ig-alpha/ Ig-beta) {form 2} = complex of Ig-beta, 2 mIgM, Ig-alpha
  Ig-beta: family of Homo sapiens CD79B; Mus musculus Cd79b; Pan troglodytes CD79B
  mIgM (as a complex) = complex of mIgM
  Ig-alpha: family of Homo sapiens CD79A; Bos taurus CD79A; Mus musculus Cd79a; Pan troglodytes CD79A
  Complex (mIgM/Ig-alpha/ Ig-beta) {form 1} = complex of Ig-beta {active}, Ig-alpha {active}, 2 mIgM {active}
  mIgM {active} (as a complex) = complex of mIgM {active}
Leads to: step 5

5. Heterodimer association
Reaction: Complex (mIgM/Ig-alpha/ Ig-beta) {form 1} + Blk + Btk + Lyn {active} + Syk -> Complex (mIgM/Ig-alpha/ Ig-beta/Blk/ Btk/Lyn/ Syk)
Takes place in: cytosol
Where:
  Blk: family of Mus musculus Blk, Frk; Rattus norvegicus Blk
  Btk: family of Homo sapiens BTK; Bos taurus BTK; Canis lupus familiaris BTK; Macaca mulatta BTK; Monodelphis domestica F6YES1; Mus musculus Btk; Ornithorhynchus anatinus BTK; Pan troglodytes BTK
  Syk: family of Homo sapiens SYK; Bos taurus SYK; Canis lupus familiaris SYK; Macaca mulatta SYK; Mus musculus Syk; Rattus norvegicus Syk
  Complex (mIgM/Ig-alpha/ Ig-beta/Blk/ Btk/Lyn/ Syk) = complex of Syk, Lyn {active}, Blk, Ig-alpha {active}, Ig-beta {active}, Btk, 2 mIgM {active}
Leads to: step 6

6. State transition
Reaction: Complex (mIgM/Ig-alpha/ Ig-beta/Blk/ Btk/Lyn/ Syk) + ATP -> Complex (mIgM/Ig-alpha/ Ig-beta/Blk/ Btk/Lyn/ Syk) + ADP
Takes place in: cytosol
Catalysed by: Lyn {active} | Syk
Leads to: step 7

7. State transition
Reaction: BLNK + ATP -> ADP + BLNK
Takes place in: cytosol
Catalysed by: Complex (mIgM/Ig-alpha/ Ig-beta/Blk/ Btk/Lyn/ Syk)
Where:
  BLNK: family of Homo sapiens BLNK; Gallus gallus BLNK; Mus musculus Blnk; Pan troglodytes BLNK; Rattus norvegicus Blnk
Leads to: step 8, step 17

8. Heterodimer association
Reaction: vav + BLNK -> Complex (BLNK/vav)
Takes place in: cytosol
Where:
  vav: family of Homo sapiens VAV2, VAV3, VAV1; Canis lupus familiaris VAV3, VAV1; Macaca mulatta VAV3, VAV2; Monodelphis domestica VAV3; Mus musculus Vav1, Vav2, Vav3; Pan troglodytes VAV3, VAV1, VAV2; Rattus norvegicus Vav3, Vav2
  Complex (BLNK/vav) = complex of vav, BLNK
Leads to: step 9

9. State transition
Reaction: Complex (Rac/GDP) + GTP -> GDP + Complex (Rac/GTP) {active}
Takes place in: cytosol
Catalysed by: Complex (BLNK/vav)
Where:
  Complex (Rac/GDP) = complex of Rac, GDP
  Rac: family of Homo sapiens RAC2, RAC1; Bos taurus RAC2; Danio rerio rac3a, rac3b, rac1b, rac1a; Gallus gallus RAC1; Macaca mulatta A0A5F8A3D7; Mus musculus Rac1, Rac2; Rattus norvegicus Rac2, Rac1; Xenopus tropicalis rac1
  Complex (Rac/GTP) {active} = complex of GTP, Rac
Leads to: step 10

10. State transition
Reaction: MEKK -> MEKK {active}
Takes place in: cytosol
Catalysed by: Complex (Rac/GTP) {active}
Where:
  MEKK: family of Homo sapiens MAP3K3, MAP3K2; Bos taurus MAP3K2, MAP3K3; Canis lupus familiaris MAP3K3; Macaca mulatta MAP3K3, MAP3K2; Monodelphis domestica MAP3K3; Mus musculus Map3k2, Map3k3; Pan troglodytes MAP3K3, MAP3K2; Rattus norvegicus Map3k2, Map3k3
Leads to: step 14, step 11

11. State transition
Reaction: Jnk -> Jnk {active}
Takes place in: cytosol
Catalysed by: MEKK {active}
Where:
  Jnk: family of Homo sapiens MAPK8, MAPK10, MAPK9; Bos taurus MAPK10; Canis lupus familiaris MAPK9, MAPK10; Danio rerio mapk10; Gallus gallus MAPK10, MAPK8, MAPK9; Macaca mulatta MAPK10, MAPK8; Monodelphis domestica MAPK9; Mus musculus Mapk10, Mapk9, Mapk8; Ornithorhynchus anatinus MAPK9; Pan troglodytes MAPK8, MAPK9; Rattus norvegicus Mapk10, Mapk9
Leads to: step 12

12. Transport
Reaction: Jnk {active} [cytosol] -> Jnk {active} [nucleus]
Leads to: step 13

13. State transition
Reaction: ATP + jun -> jun + ADP
Takes place in: nucleus
Catalysed by: Jnk {active}
Where:
  jun: family of Homo sapiens JUN; Bos taurus JUN; Mus musculus Jun; Rattus norvegicus Jun
Leads to: step 38

14. Known transition omitted
Reaction: MEKK {active} -> p38
Takes place in: cytosol
Where:
  p38: family of Homo sapiens MAPK11, MAPK13, MAPK12, MAPK14; Bos taurus MAPK13, MAPK14; Canis lupus familiaris MAPK14, MAPK13; Macaca mulatta MAPK14, MAPK11; Monodelphis domestica MAPK14, MAPK13; Mus musculus Mapk11, Mapk13, Mapk14, Mapk12; Pan troglodytes MAPK14, MAPK13; Rattus norvegicus Mapk11, Mapk13, Mapk12, Mapk14
Leads to: step 15

15. Transport
Reaction: p38 [cytosol] -> p38 [nucleus]
Leads to: step 38

16. State transition
Reaction: Btk + ATP -> ADP + Btk {active}
Takes place in: cytosol
Catalysed by: Lyn {active}
Leads to: step 17

17. Heterodimer association
Reaction: SOS + BLNK + Grb2 + PLC gamma2 + Btk {active} -> Complex (BLNK/Btk/ PLC gamma2/Grb2/ SOS)
Takes place in: cytosol
Where:
  SOS: family of Homo sapiens SOS2, SOS1; Bos taurus SOS1; Canis lupus familiaris SOS1, SOS2; Macaca mulatta SOS2; Monodelphis domestica A0A5F8GMH3, SOS2; Mus musculus Sos2, Sos1; Ornithorhynchus anatinus SOS1, SOS2; Pan troglodytes SOS1, SOS2; Rattus norvegicus Sos1, Sos2
  Grb2: family of Homo sapiens GRB2; Bos taurus GRAP; Danio rerio grb2a; Mus musculus Grb2, Grap; Rattus norvegicus Grb2
  PLC gamma2: family of Homo sapiens PLCG2; Bos taurus PLCG2; Canis lupus familiaris PLCG2; Macaca mulatta PLCG2; Monodelphis domestica PLCG2; Mus musculus Plcg2; Pan troglodytes PLCG2
  Complex (BLNK/Btk/ PLC gamma2/Grb2/ SOS) = complex of BLNK, Grb2, SOS, Btk {active}, PLC gamma2
Leads to: step 18

18. State transition
Reaction: Complex (BLNK/Btk/ PLC gamma2/Grb2/ SOS) + ATP -> Complex (BLNK/PLC gamma2/ Btk/Grb2/ SOS) + ADP
Takes place in: cytosol
Catalysed by: Complex (BLNK/Btk/ PLC gamma2/Grb2/ SOS)
Where:
  Complex (BLNK/PLC gamma2/ Btk/Grb2/ SOS) = complex of Grb2, Btk {active}, BLNK, SOS, PLC gamma2 {active}
Leads to: step 32, step 19

19. Truncation
Reaction: PIP2 -> IP3 + DAG
Takes place in: cytosol
Catalysed by: Complex (BLNK/PLC gamma2/ Btk/Grb2/ SOS)
Leads to: step 28, step 20

20. State transition
Reaction: IP3R -> IP3R {active}
Takes place in: endoplasmic reticulum
Positive regulators: IP3 [cytosol]
Where:
  IP3R: family of Homo sapiens ITPR3, ITPR1, ITPR2; Bos taurus ITPR1, ITPR2, ITPR3; Canis lupus familiaris ITPR3; Gallus gallus ITPR2, ITPR1; Macaca mulatta ITPR1, ITPR2; Monodelphis domestica A0A5F8H1Y0, F6VQP7, ITPR2; Mus musculus Itpr2, Itpr3, Itpr1; Pan troglodytes ITPR1, ITPR3, ITPR2; Rattus norvegicus Itpr2, Itpr1, Itpr3
Leads to: step 21

21. Transport
Reaction: Ca++ [endoplasmic reticulum] -> Ca++ [cytosol]
Positive regulators: IP3R {active} [endoplasmic reticulum]
Leads to: step 22, step 24

22. State transition
Reaction: CRAC -> CRAC {active}
Takes place in: cytosol
Positive regulators: Ca++
Leads to: step 23

23. Transport
Reaction: Ca++ -> Ca++ [cytosol]
Positive regulators: CRAC {active} [cytosol]
Leads to: step 22, step 24

24. Heterodimer association
Reaction: Ca++ + Calmodulin -> Complex (Calmodulin/Ca++/ Ca++)
Takes place in: cytosol
Where:
  Calmodulin: family of Homo sapiens CALM1; Arabidopsis thaliana CAM7; Bos taurus CALM3; Branchiostoma floridae LOC118411306, LOC118427664; Caenorhabditis briggsae A0AAE9CZ65; Caenorhabditis elegans cmd-1; Ciona intestinalis F6T2A6; Danio rerio calm1a; Dictyostelium discoideum calA; Drosophila melanogaster Cam; Gallus gallus CALM; Leishmania major LMJF_09_0910; Monodelphis domestica A0A5F8GK67; Monosiga brevicollis MONBRDRAFT_11217; Mus musculus Calm3; Mycosarcoma maydis UMAG_03910; Nematostella vectensis NEMVEDRAFT_v1g88970, NEMVEDRAFT_v1g239788; Oryza sativa Japonica Group CAM1-1, CAM2; Physcomitrium patens LOC112291630, LOC112288078; Puccinia graminis f. sp. tritici CRL 75-36-700-3 PGTG_11337; Rattus norvegicus Calm1; Strongylocentrotus purpuratus LOC591003; Trichoplax adhaerens TRIADDRAFT_37105
  Complex (Calmodulin/Ca++/ Ca++) = complex of 2 Ca++, Calmodulin {active}
Leads to: step 25

25. State transition
Reaction: Calcineurin -> Calcineurin {active}
Takes place in: cytosol
Catalysed by: Complex (Calmodulin/Ca++/ Ca++)
Where:
  Calcineurin: family of Homo sapiens PPP3CB, PPP3CA; Bos taurus PPP3CA; Canis lupus familiaris PPP3CB, PPP3CA; Gallus gallus RCJMB04_24n15; Macaca mulatta PPP3CA, PPP3CB; Monodelphis domestica PPP3CA; Mus musculus Ppp3ca, Ppp3cb, Ppp3cc; Neurospora crassa OR74A cna-1; Pan troglodytes PPP3CA, PPP3CB; Rattus norvegicus Ppp3cb, Ppp3ca
Leads to: step 26

26. State transition
Reaction: NF-AT -> Pi + NF-AT {active}
Takes place in: cytosol
Catalysed by: Calcineurin {active}
Leads to: step 27

27. Transport
Reaction: NF-AT {active} [cytosol] -> NF-AT {active} [nucleus]
Leads to: step 39

28. Heterodimer association
Reaction: PKC + DAG -> Complex (PKC/DAG)
Takes place in: cytosol
Where:
  PKC: family of Homo sapiens PRKCB, PRKCD; Bos taurus PRKCB; Canis lupus familiaris PRKCD; Macaca mulatta PRKCB; Monodelphis domestica A0A5F8GDI8; Mus musculus Prkcb, Prkcd; Pan troglodytes PRKCB; Rattus norvegicus Prkcd; Xenopus tropicalis prkcb
  Complex (PKC/DAG) = complex of DAG, PKC {active}
Leads to: step 29

29. State transition
Reaction: IKK -> IKK {active}
Takes place in: cytosol
Catalysed by: Complex (PKC/DAG)
Where:
  IKK: family of Homo sapiens CHUK, IKBKB; Bos taurus IKBKB, CHUK; Canis lupus familiaris IKBKB, CHUK; Macaca mulatta CHUK, IKBKB; Mus musculus Ikbkb, Chuk; Pan troglodytes IKBKB, CHUK; Rattus norvegicus Chuk, Ikbkb
Leads to: step 30

30. Dissociation
Reaction: Complex (NF-kappa B/I kappa B) -> NF-kappa B + I kappa B
Takes place in: cytosol
Catalysed by: IKK {active}
Where:
  Complex (NF-kappa B/I kappa B) = complex of NF-kappa B, I kappa B
  I kappa B: family of Homo sapiens NFKBIL1, NFKBIA; Bos taurus NFKBIL1, NFKBIA; Canis lupus familiaris NFKBIA, NFKBIL1; Gallus gallus NFKBIA; Macaca mulatta ATP6V1G2, NFKBIA; Mus musculus Nfkbia, Nfkbil1; Pan troglodytes NFKBIA; Rattus norvegicus Nfkbil1, Nfkbia
Leads to: step 31

31. Transport
Reaction: NF-kappa B [cytosol] -> NF-kappa B [nucleus]
Leads to: step 39

32. State transition
Reaction: GTP + Complex (Ras/GDP ) -> GDP + Complex (Ras/GTP)
Takes place in: cytosol
Catalysed by: Complex (BLNK/PLC gamma2/ Btk/Grb2/ SOS)
Where:
  Complex (Ras/GDP ) = complex of GDP, Ras
  Ras: family of Homo sapiens NRAS, HRAS; Bos taurus NRAS; Danio rerio hrasb, hrasa; Macaca mulatta HRAS; Mus musculus Hras; Pan troglodytes NRAS, HRAS; Rattus norvegicus Nras
  Complex (Ras/GTP) = complex of GTP, Ras {active}
Leads to: step 33

33. Heterodimer association
Reaction: Complex (Ras/GTP) + Raf -> Complex (Ras/GTP/ Raf)
Takes place in: cytosol
Where:
  Raf: family of Homo sapiens ARAF, RAF1; Bos taurus BRAF; Canis lupus familiaris RAF1, ARAF; Gallus gallus BRAF, RAF1; Macaca mulatta ARAF, RAF1; Monodelphis domestica F7BRK5; Mus musculus Araf, Raf1; Pan troglodytes RAF1; Rattus norvegicus Araf, Raf1
  Complex (Ras/GTP/ Raf) = complex of Raf, Ras {active}, GTP
Leads to: step 34

34. Heterodimer association
Reaction: MEK + Complex (Ras/GTP/ Raf) -> Complex (Ras/Raf/ MEK/GTP)
Takes place in: cytosol
Where:
  MEK: family of Homo sapiens MAP2K1, MAP2K2; Bos taurus MAP2K1; Canis lupus familiaris MAP2K2; Gallus gallus MAP2K2; Macaca mulatta MAP2K1; Monodelphis domestica MAP2K1; Mus musculus Map2k2, Map2k1; Pan troglodytes MAP2K2, MAP2K1; Rattus norvegicus Map2k2, Map2k1
  Complex (Ras/Raf/ MEK/GTP) = complex of GTP, Raf, MEK, Ras {active}
Leads to: step 35

35. Dissociation
Reaction: Complex (Ras/Raf/ MEK/GTP) -> MEK {active} + Complex (Ras/GTP/ Raf)
Takes place in: cytosol
Catalysed by: Complex (Ras/Raf/ MEK/GTP)
Leads to: step 36, step 34

36. State transition
Reaction: ERK + ATP -> ERK {active} + ADP
Takes place in: cytosol
Catalysed by: MEK {active}
Where:
  ERK: family of Homo sapiens MAPK3, MAPK1; Bos taurus MAPK3; Canis lupus familiaris A0A8I3NHW4, MAPK1; Danio rerio mapk1; Macaca mulatta MAPK1; Monodelphis domestica F7E823, MAPK3, MAPK1; Mus musculus Mapk3, Mapk1; Pan troglodytes MAPK3, MAPK1; Rattus norvegicus Mapk3, Mapk1
Leads to: step 37

37. Transport
Reaction: ERK {active} [cytosol] -> ERK {active} [nucleus]
Leads to: step 38

38. Heterodimer association
Reaction: jun + fos -> Complex (fos/jun)
Takes place in: nucleus
Catalysed by: p38 | ERK {active}
Where:
  fos: family of Homo sapiens FOS; Bos taurus FOS; Canis lupus familiaris FOS; Macaca mulatta FOS; Monodelphis domestica FOS; Mus musculus Fos; Pan troglodytes FOS; Rattus norvegicus Fos
  Complex (fos/jun) = complex of jun, fos
Leads to: step 39

39. Transcription
Product: BCR-responsive mRNA
Template: BCR-responsive genes
Takes place in: nucleus
Positive regulators: Complex (fos/jun) | NF-kappa B | NF-AT {active}
Leads to: B cell activation; Differentiation into plasma cell

40. State transition
Reaction: ATP + CD22 -> CD22 {active} + ADP
Takes place in: cytosol
Catalysed by: Lyn {active}
Where:
  CD22: family of Homo sapiens CD22; Mus musculus Cd22
Leads to: step 41

41. Heterodimer association
Reaction: CD22 {active} + SHP-1 -> Complex (SHP-1/CD22)
Takes place in: cytosol
Where:
  SHP-1: family of Homo sapiens PTPN6; Mus musculus Ptpn6
  Complex (SHP-1/CD22) = complex of SHP-1, CD22 {active}

42. State transition
Reaction: CD19 -> CD19
Takes place in: cytosol
Where:
  CD19: family of Homo sapiens CD19; Macaca mulatta CD19; Pan troglodytes CD19
Leads to: step 43

43. Heterodimer association
Reaction: CD19 + PI3K + Lyn {active} -> Complex (CD19/Lyn/ PI3K)
Takes place in: cytosol
Where:
  PI3K: family of Homo sapiens PIK3CA, PIK3CD, PIK3CG, PIK3CB; Bos taurus PIK3CB, PIK3CA, PIK3CD; Canis lupus familiaris PIK3CA, PIK3CB, PIK3CG; Gallus gallus PIK3CA; Macaca mulatta PIK3CB, PIK3CA, PIK3CD, PIK3CG; Monodelphis domestica A0A5F8GWH0, PIK3CA; Mus musculus Pik3cb, Pik3cd, Pik3ca, Pik3cg; Ornithorhynchus anatinus PIK3CB, PIK3CA; Pan troglodytes PIK3CG, PIK3CB, PIK3CA; Rattus norvegicus Pik3ca, Pik3cg, Pik3cd, Pik3cb; Xenopus tropicalis pik3ca
  Complex (CD19/Lyn/ PI3K) = complex of Lyn {active}, PI3K, CD19

Genes (54): ARAF, BLNK, BTK, CALM1, CD19, CD22, CD79A, CD79B, CHUK, FOS, GRB2, HRAS, IKBKB, ITPR1, ITPR2, ITPR3, JUN, LYN, MAP2K1, MAP2K2, MAP3K2, MAP3K3, MAPK1, MAPK10, MAPK11, MAPK12, MAPK13, MAPK14, MAPK3, MAPK8, MAPK9, NFKBIA, NFKBIL1, NRAS, PIK3CA, PIK3CB, PIK3CD, PIK3CG, PLCG2, PPP3CA, PPP3CB, PRKCB, PRKCD, PTPN6, PTPRC, RAC1, RAC2, RAF1, SOS1, SOS2, SYK, VAV1, VAV2, VAV3